MNXR101949: NH4OH dissociation

Reaction: ammonium hydroxide + H(+) = NH4(+) + H2O
Mass and charge balanced.
Compounds:
- ammonium hydroxide (MNXM146119; chebi:18219), H5NO, charge 0, SMILES [H][N+]([H])([H])[H].[H][O-]
- H(+) (MNXM1; mnx:PROTON), H, charge 1, SMILES [H+]
- NH4(+) (MNXM729302; chebi:28938), H4N, charge 1, SMILES [H][N+]([H])([H])[H]
- H2O (WATER; mnx:WATER), H2O, charge 0, SMILES [H]O[H]

The same reaction in each source database:
- BiGG NH4OHDs (NH4OH dissociation): H2O H2O + Ammonium = H+ + Ammonium hydroxide
- ModelSEED rxn10772 (NH4OH dissociation; NH4OHDs): NH4OH = H2O + NH3
- ModelSEED rxn25215 (RXN-8888.c; NH4OH dissociation): NH4OH = H2O + NH3
